EC 5.4.2.11, phosphoglycerate mutase (2,3-diphosphoglycerate-dependent) (SABIO-RK enzyme)
Other names: D-phosphoglycerate 2,3-phosphomutase (2,3-diphosphoglycerate-dependent); 2,3-diphosphoglycerate dependent phosphoglycerate mutase; cofactor dependent phosphoglycerate mutase; glycerate phosphomutase (diphosphoglycerate cofactor)
Class: Isomerases > Intramolecular transferases (mutases) > Phosphotransferases (phosphomutases)

Reactions measured:
- 3-Phospho-D-glycerate <-> 2-Phospho-D-glycerate
- 2-Phosphoglycerate <-> Glycerate 3-phosphate
- H2O + 2,3-Bisphosphoglycerate <-> Glycerate 3-phosphate + Phosphate
- H2O + 2,3-Bisphospho-D-glycerate <-> Phosphate + 3-Phospho-D-glycerate